ModelSEED biochemistry: compounds

a 5'-(N(2),N(7)-dimethyl 5'-triphosphoguanosine)-(purine-ribonucleoside) residue (cpd37798): formula C17H24N5O17P3R2, charge -2; SMILES *O[C@H]1[C@@H](O)[C@H](*)O[C@@H]1COP(=O)([O-])OP(=O)([O-])OP(=O)([O-])OC[C@H]1O[C@@H](n2c[n+](C)c3c(=O)[nH]c(NC)nc32)[C@H](O)[C@@H]1O; ChEBI 138078
a 5'-(N(2),N(2),N(7)-trimethyl 5'-triphosphoguanosine)-(purine-ribonucleoside) residue (cpd37799): formula C18H26N5O17P3R2, charge -2; SMILES *O[C@H]1[C@@H](O)[C@H](*)O[C@@H]1COP(=O)([O-])OP(=O)([O-])OP(=O)([O-])OC[C@H]1O[C@@H](n2c[n+](C)c3c(=O)[nH]c(N(C)C)nc32)[C@H](O)[C@@H]1O; synonyms 5'-(N(2),N(2),N(7)-trimethyl 5'-triphosphoguanosine)-(purine-ribonucleotide) residue; ChEBI 138079
2''-O-acyl-ADP-D-ribose (cpd37800): formula C16H20N5O15P2R, charge -2; SMILES *C(=O)O[C@H]1C(O)O[C@H](COP(=O)([O-])OP(=O)([O-])OC[C@H]2O[C@@H](n3cnc4c(N)ncnc43)[C@H](O)[C@@H]2O)[C@H]1O; ChEBI 138087; reaction: H2O + NAD + N(6)-acyl-L-lysyl-[protein] <=> Nicotinamide + 2''-O-acyl-ADP-D-ribose + L-lysyl-[protein] (rxn53648)
4-O-(ADP-D-ribosyl)-L-aspartyl residue (cpd37805): formula C19H25N6O16P2R2, charge -1; SMILES *[NH2+][C@@H](CC(=O)OC1O[C@H](COP(=O)([O-])OP(=O)([O-])OC[C@H]2O[C@@H](n3cnc4c(N)ncnc43)[C@H](O)[C@@H]2O)[C@@H](O)[C@H]1O)C(*)=O; ChEBI 138102
(3S)-3-hydroxy-L-asparagine residue (cpd37806): formula C4H7N2O3R2, charge 1; SMILES *[NH2+][C@H](C(*)=O)[C@H](O)C(N)=O; synonyms a [hypoxia inducible factor (HIF) alpha subunit]-(3S)-hydroxy-L-asparagine; MetaCyc HIF-alpha-subunit-3S-OH-ASN; ChEBI 138107; reaction: O2 + 2-Oxoglutarate + Protein-L-Asparagine <=> CO2 + Succinate + (3S)-3-hydroxy-L-asparagine residue (rxn57882)
(3S)-3-hydroxy-L-aspartate residue (cpd37807): formula C4H5NO4R2, charge 0; SMILES *[NH2+][C@H](C(*)=O)[C@H](O)C(=O)[O-]; synonyms (2S,3S)-5-hydroxyaspartate residue; ChEBI 138111
L-threonine-O-adenyl residue (cpd37808): formula C14H19N6O8PR2, charge 0; SMILES *[NH2+][C@H](C(*)=O)[C@@H](C)OP(=O)([O-])OC[C@H]1O[C@@H](n2cnc3c(N)ncnc32)[C@H](O)[C@@H]1O; synonyms a [protein] threonine adenylate; a [protein]-O-(5'-adenylyl)-L-threonine; a [protein]-L-threonine adenylate; an O-(5'-adenylyl)-L-threonyl-[protein]; MetaCyc Protein-threonine-adenylate; ChEBI 138113; reaction: ATP + Proteins-L-Threonines <=> PPi + L-threonine-O-adenyl residue (rxn58075)
L-tyrosine-O-guanylyl residue (cpd37809): formula C19H21N6O9PR2, charge 0; SMILES *[NH2+][C@@H](Cc1ccc(OP(=O)([O-])OC[C@H]2O[C@@H](n3cnc4c(=O)[nH]c(N)nc43)[C@H](O)[C@@H]2O)cc1)C(*)=O; ChEBI 138114
a 17alpha-hydroxy-C21-steroid (cpd37810): formula C21H36O, charge 0; SMILES CC[C@@]1(O)CCC2C3CCC4CCCCC4(C)C3CCC21C; InChIKey JSIVWCLRCGAVHN-ILZKQPLKSA-N; ChEBI 138141; reaction: O2 + a C21-steroid + reduced [NADPH--hemoprotein reductase] <=> H2O + H+ + a 17alpha-hydroxy-C21-steroid + oxidized [NADPH--hemoprotein reductase] (rxn55940)
a 21-hydroxy-C21-steroid (cpd37811): formula C21H36O, charge 0; SMILES CC12CCCCC1CCC1C2CCC2(C)C(CCO)CCC12; InChIKey DBMUNIJZUYVPCQ-UHFFFAOYSA-N; ChEBI 138142; reaction: O2 + a C21-steroid + reduced [NADPH--hemoprotein reductase] <=> H2O + H+ + a 21-hydroxy-C21-steroid + oxidized [NADPH--hemoprotein reductase] (rxn55905)
3'-end deoxyribonucleotide 3'-phosphate residue (cpd37812): formula C5H7O8P2R2, charge -3; SMILES *[C@H]1C[C@H](OP(=O)([O-])[O-])[C@@H](COP(*)(=O)[O-])O1; ChEBI 138147
3'-end deoxyribonucleotide residue (cpd37813): formula C5H8O5PR2, charge -1; SMILES *[C@H]1C[C@H](O)[C@@H](COP(*)(=O)[O-])O1; ChEBI 138148
D-tagatopyranose 1-phosphate (cpd37814): formula C6H11O9P, charge -2; SMILES O=P([O-])([O-])OCC1(O)OC[C@@H](O)[C@H](O)[C@@H]1O; InChIKey HXRNACQBNUPKDX-OEXCPVAWSA-L; synonyms 1-O-phosphonato-D-tagatopyranose; D-tagatose 1-phosphate(2-); ChEBI 138150; reaction: H2O + D-Galactosamine 6-phosphate <=> NH3 + D-tagatopyranose 1-phosphate (rxn52490)
O-[S-L-alpha-aminoacyl-pantetheine-4'-phosphoryl]serine residue (cpd37815): formula C16H29N4O9PR3S, charge 1; SMILES *[NH2+][C@@H](COP(=O)([O-])OCC(C)(C)[C@@H](O)C(=O)NCCC(=O)NCCSC(=O)[C@H](*)[NH3+])C(*)=O; ChEBI 138175
3'-(N-acyl-L-alpha-aminoacyl)adenylyl 3'-end residue (cpd37817): formula C13H13N6O8PR3, charge -1; SMILES *C(=O)N[C@@H](*)C(=O)O[C@H]1[C@@H](O)[C@H](n2cnc3c(N)ncnc32)O[C@@H]1COP(*)(=O)[O-]; ChEBI 138191
1,2-dihexanoyl-sn-glycero-3-phosphocholine (cpd37818): formula C20H40NO8P, charge 0; SMILES CCCCCC(=O)OC[C@H](COP(=O)([O-])OCC[N+](C)(C)C)OC(=O)CCCCC; InChIKey DVZARZBAWHITHR-GOSISDBHSA-N; synonyms (2R)-2,3-bis(hexanoyloxy)propyl 2-(trimethylazaniumyl)ethyl phosphate; PC(6:0/6:0); phosphatidylcholine (6:0/6:0); ChEBI 138194; reaction: 1,2-dihexanoyl-sn-glycero-3-phosphocholine + 1,2-diheptanoyl-sn-glycero-3-phosphocholine <=> 1-hexanoyl-2-heptanoyl-sn-glycero-3-phosphocholine + 1-heptanoyl-2-hexanoyl-sn-glycero-3-phosphocholine (rxn53711)
1-heptanoyl-2-hexanoyl-sn-glycero-3-phosphocholine (cpd37821): formula C21H42NO8P, charge 0; SMILES CCCCCCC(=O)OC[C@H](COP(=O)([O-])OCC[N+](C)(C)C)OC(=O)CCCCC; InChIKey ILEMXBCROCGAHC-LJQANCHMSA-N; synonyms (2R)-3-(heptanoyloxy)-2-(hexanoyloxy)propyl 2-(trimethylazaniumyl)ethyl phosphate; PC(7:0/6:0); phosphatidylcholine (7:0/6:0); ChEBI 138198; reaction: 1,2-dihexanoyl-sn-glycero-3-phosphocholine + 1,2-diheptanoyl-sn-glycero-3-phosphocholine <=> 1-hexanoyl-2-heptanoyl-sn-glycero-3-phosphocholine + 1-heptanoyl-2-hexanoyl-sn-glycero-3-phosphocholine (rxn53711)
1-hexadecanoyl-2-heptanoyl-sn-glycero-3-phosphocholine (cpd37822): formula C31H62NO8P, charge 0; SMILES CCCCCCCCCCCCCCCC(=O)OC[C@H](COP(=O)([O-])OCC[N+](C)(C)C)OC(=O)CCCCCC; InChIKey FNMPMPYALKNMBE-GDLZYMKVSA-N; synonyms (2R)-2-(heptanoyloxy)-3-(hexadecanoyloxy)propyl 2-(trimethylazaniumyl)ethyl phosphate; 1-palmitoyl-2-heptanoyl-sn-glycero-3-phosphocholine; PC(16:0/7:0); phosphatidylcholine (16:0/7:0); ChEBI 138199; reaction: 1,2-dihexadecanoyl-sn-glycero-3-phosphocholine + 1,2-diheptanoyl-sn-glycero-3-phosphocholine <=> 1-hexadecanoyl-2-heptanoyl-sn-glycero-3-phosphocholine + 1-heptanoyl-2-hexadecanoyl-sn-glycero-3-phosphocholine (rxn53712)
1-heptanoyl-2-hexadecanoyl-sn-glycero-3-phosphocholine (cpd37823): formula C31H62NO8P, charge 0; SMILES CCCCCCCCCCCCCCCC(=O)O[C@H](COC(=O)CCCCCC)COP(=O)([O-])OCC[N+](C)(C)C; InChIKey DGIVTKVYWNNXNU-GDLZYMKVSA-N; synonyms (2R)-3-(heptanoyloxy)-2-(hexadecanoyloxy)propyl 2-(trimethylazaniumyl)ethyl phosphate; 1-heptanoyl-2-palmitoyl-sn-glycero-3-phosphocholine; PC(7:0/16:0); phosphatidylcholine (7:0/16:0); ChEBI 138200; reaction: 1,2-dihexadecanoyl-sn-glycero-3-phosphocholine + 1,2-diheptanoyl-sn-glycero-3-phosphocholine <=> 1-hexadecanoyl-2-heptanoyl-sn-glycero-3-phosphocholine + 1-heptanoyl-2-hexadecanoyl-sn-glycero-3-phosphocholine (rxn53712)
1-octadecanoyl-2-pentanoyl-sn-glycero-3-phosphocholine (cpd37824): formula C31H62NO8P, charge 0; SMILES CCCCCCCCCCCCCCCCCC(=O)OC[C@H](COP(=O)([O-])OCC[N+](C)(C)C)OC(=O)CCCC; InChIKey MPCREWBYZXMEFD-GDLZYMKVSA-N; synonyms (2R)-3-(octadecanoyloxy)-2-(pentanoyloxy)propyl 2-(trimethylazaniumyl)ethyl phosphate; 1-stearoyl-2-pentanoyl-sn-glycero-3-phosphocholine; 1-stearoyl-2-valeryl-sn-glycero-3-phosphocholine; PC(18:0/5:0); phosphatidylcholine (18:0/5:0); ChEBI 138211; reaction: H2O + 1-octadecanoyl-2-pentanoyl-sn-glycero-3-phosphocholine => H+ + Valerate + 1-18:0-lysoPC (rxn53705)
1-octadecanoyl-2-hexanoyl-sn-glycero-3-phosphocholine (cpd37825): formula C32H64NO8P, charge 0; SMILES CCCCCCCCCCCCCCCCCC(=O)OC[C@H](COP(=O)([O-])OCC[N+](C)(C)C)OC(=O)CCCCC; InChIKey WAXXWSHAPYWALO-SSEXGKCCSA-N; synonyms (2R)-2-(hexanoyloxy)-3-(octadecanoyloxy)propyl 2-(trimethylazaniumyl)ethyl phosphate; 1-stearoyl-2-caproyl-sn-glycero-3-phosphocholine; 1-stearoyl-2-hexanoyl-sn-glycero-3-phosphocholine; PC(18:0/6:0); phosphatidylcholine (18:0/6:0); ChEBI 138212; reaction: H2O + 1-octadecanoyl-2-hexanoyl-sn-glycero-3-phosphocholine => H+ + Hexanoate + 1-18:0-lysoPC (rxn53706)
1-octadecanoyl-2-octanoyl-sn-glycero-3-phosphocholine (cpd37826): formula C34H68NO8P, charge 0; SMILES CCCCCCCCCCCCCCCCCC(=O)OC[C@H](COP(=O)([O-])OCC[N+](C)(C)C)OC(=O)CCCCCCC; InChIKey DLNRUGDIZLLLEA-JGCGQSQUSA-N; synonyms (2R)-3-(octadecanoyloxy)-2-(octanoyloxy)propyl 2-(trimethylazaniumyl)ethyl phosphate; 1-stearoyl-2-capryloyl-sn-glycero-3-phosphocholine; 1-stearoyl-2-octanoyl-sn-glycero-3-phosphocholine; PC(18:0/8:0); phosphatidylcholine 18:0/8:0; ChEBI 138213; reaction: H2O + 1-octadecanoyl-2-octanoyl-sn-glycero-3-phosphocholine => H+ + octanoate + 1-18:0-lysoPC (rxn53707)
1-octadecanoyl-2-nonanoyl-sn-glycero-3-phosphocholine (cpd37827): formula C35H70NO8P, charge 0; SMILES CCCCCCCCCCCCCCCCCC(=O)OC[C@H](COP(=O)([O-])OCC[N+](C)(C)C)OC(=O)CCCCCCCC; InChIKey CLUNFPZKGTYNMF-MGBGTMOVSA-N; synonyms (2R)-2-(nonanoyloxy)-3-(octadecanoyloxy)propyl 2-(trimethylazaniumyl)ethyl phosphate; 1-stearoyl-2-nonanoyl-sn-glycero-3-phosphocholine zwitterion; PC(18:0/9:0); phosphatidylcholine 18:0/9:0; ChEBI 138214; reaction: H2O + 1-octadecanoyl-2-nonanoyl-sn-glycero-3-phosphocholine => H+ + Nonanoate + 1-18:0-lysoPC (rxn53708)
1-octadecanoyl-2-dodecanoyl-sn-glycero-3-phosphocholine (cpd37828): formula C38H76NO8P, charge 0; SMILES CCCCCCCCCCCCCCCCCC(=O)OC[C@H](COP(=O)([O-])OCC[N+](C)(C)C)OC(=O)CCCCCCCCCCC; InChIKey BRNGDJBMPAYDPP-PSXMRANNSA-N; synonyms (2R)-2-(dodecanoyloxy)-3-(octadecanoyloxy)propyl 2-(trimethylazaniumyl)ethyl phosphate; 1-stearoyl-2-dodecanoyl-sn-glycero-3-phosphocholine; 1-stearoyl-2-lauroyl-sn-glycero-3-phosphocholine; PC(18:0/12:0); phosphatidylcholine 18:0/12:0; ChEBI 138215; reaction: H2O + 1-octadecanoyl-2-dodecanoyl-sn-glycero-3-phosphocholine => H+ + ddca + 1-18:0-lysoPC (rxn53709)
1-heptanoyl-2-hexanoyl-sn-glycero-3-phosphoethanolamine (cpd37830): formula C18H36NO8P, charge 0; SMILES CCCCCCC(=O)OC[C@H](COP(=O)([O-])OCC[NH3+])OC(=O)CCCCC; InChIKey BVSONJOGLYNESH-MRXNPFEDSA-N; synonyms 2-azaniumylethyl (2R)-3-(heptanoyloxy)-2-(hexanoyloxy)propyl phosphate; PE(7:0/6:0); phosphatidylethanolamine 7:0/6:0; ChEBI 138217; reaction: 1,2-diheptanoyl-sn-glycero-3-phosphocholine + 1,2-dihexanoyl-sn-glycero-3-phosphoethanolamine <=> 1-hexanoyl-2-heptanoyl-sn-glycero-3-phosphocholine + 1-heptanoyl-2-hexanoyl-sn-glycero-3-phosphoethanolamine (rxn53713)
ent-atiserene (cpd37832): formula C20H32, charge 0; SMILES C=C1C[C@]23CC[C@H]1C[C@H]2[C@]1(C)CCCC(C)(C)[C@H]1CC3; InChIKey LFRRHLVVLXYROS-YQXATGRUSA-N; synonyms (-)-atisirene; (5beta,8alpha,9beta,10alpha,12alpha)-atis-16-ene; ent-atiser-16-ene; ChEBI 138219; reaction: Copalyl diphosphate <=> PPi + ent-atiserene (rxn53714)
1,2-diheptadecanoyl-sn-glycero-3-phospho-N-hexadecanoyl-ethanolamine (cpd37833): formula C55H107NO9P, charge -1; SMILES CCCCCCCCCCCCCCCCC(=O)OC[C@H](COP(=O)([O-])OCCNC(=O)CCCCCCCCCCCCCCC)OC(=O)CCCCCCCCCCCCCCCC; InChIKey WWFQTGZIKSHZIJ-OIVUAWODSA-M; synonyms (2R)-2,3-bis(heptadecanoyloxy)propyl 2-(hexadecanoylamino)ethyl phosphate; N-16:0-PE(17:0/17:0)(1-); N-palmitoyl-1,2-diheptadecanoyl-sn-glycero-3-phosphoethanolamine(1-); ChEBI 138220; reaction: 1,2-diheptadecanoyl-sn-glycero-3-phosphoethanolamine + 1-(9Z-octadecenoyl)-2-hexadecanoyl-sn-glycero-3-phosphocholine <=> H+ + 1-Oleoylglycerophosphocholine + 1,2-diheptadecanoyl-sn-glycero-3-phospho-N-hexadecanoyl-ethanolamine (rxn53519)
1,2-diheptadecanoyl-sn-glycero-3-phospho-N-(9Z-octadecenoyl)-ethanolamine (cpd37834): formula C57H109NO9P, charge -1; SMILES CCCCCCCC/C=C\CCCCCCCC(=O)NCCOP(=O)([O-])OC[C@@H](COC(=O)CCCCCCCCCCCCCCCC)OC(=O)CCCCCCCCCCCCCCCC; InChIKey PCUGWEAIXCPPIT-JRTFMWKKSA-M; synonyms (2R)-2,3-bis(heptadecanoyloxy)propyl 2-{[(9Z)-octadec-9-enoyl]amino}ethyl phosphate; N-(9Z)18:1-PE(17:0/17:0)(1-); ChEBI 138222; reaction: 1,2-diheptadecanoyl-sn-glycero-3-phosphoethanolamine + 1-(9Z-octadecenoyl)-2-hexadecanoyl-sn-glycero-3-phosphocholine <=> H+ + 1,2-diheptadecanoyl-sn-glycero-3-phospho-N-(9Z-octadecenoyl)-ethanolamine + 2-hexadecanoyl-sn-glycero-3-phosphocholine (rxn53520)